Text mining of the figure suggests these Homo sapiens genes: VPS35, VPS13C, RAB39B, GAK, GBA1, GALC, SMPD1, ASAH1, CTSB, TMEM175, CTSD, LRRK2, NPC1, ATP13A2, ATP6V0A1, LAMP3, PINK1, MCCC1, SLC17A5, KAT8, COQ7, ALAS1

Caption: Parkinson’s disease genes reveal an association of multiple variants that converge on deficiencies in cellular clearance. The emergence of several genes associated with Parkinson’s disease have highlighted essential cellular pathways key to pathogenesis. Genetic variants associated with idiopathic or familial Parkinson’s disease are listed above organized by their normal cellular pathway and function. Lysosomes are critical for the degradation of α-synuclein, and disruptive lysosomal gene variants are expected to enhance the formation of pathogenic α-synuclein oligomers and fibrils directly and indirectly through the interaction of lysosomal membrane lipids. Once formed, these aggregates actively disrupt trafficking and lysosomal clearance pathways, which permits their persistence in neurons and ultimately results in cellular self-destruction. Other Parkinson’s disease genes, such as LRRK2, can influence trafficking and autophagic-lysosomal function through phosphorylating Rab proteins. Parkinson’s disease genes that disrupt mitochondrial function can lead to reactive oxygen species (ROS) or dopamine-o-quinone (DAQ) that can damage lysosomal machinery, leading to α-synuclein aggregate formation. Black arrows indicate an inhibitory process and grey arrows indicate enhancement of potential pathogenic processes described in red text. GlcCer = glucosylceramide.
Paper: Is Parkinson’s disease a lysosomal disorder?. Andrés D Klein, et al. Brain. 2018 Aug;141(8):2255-2262. PMC6061679, F1
Pathway figure: Parkinson’s disease genes reveal an association of multiple variants that converge on deficiencies in cellular clearance
